cembrene C/nephthenol synthase
KEGG ortholog K20504
Symbol: dtcycA
EC: 4.2.3.148, 4.2.3.149

[Functional classification]
  KEGG Orthology (KO) > Not Included in Pathway or Brite > Unclassified: metabolism > Enzymes with EC numbers
  Enzymes > 4. Lyases > 4.2  Carbon-oxygen lyases > 4.2.3  Acting on phosphates > 4.2.3.148  cembrene C synthase
  Enzymes > 4. Lyases > 4.2  Carbon-oxygen lyases > 4.2.3  Acting on phosphates > 4.2.3.149  nephthenol synthase

[References]
  Meguro A et al. Identification and characterization of bacterial diterpene cyclases that synthesize the cembrane skeleton. Chembiochem 14:316-21 (2013) doi:10.1002/cbic.201200651
